Organism: Homo sapiens

Ligands in cell-cell communication lists:
1. F2 (Prothrombin): listed by Baccin 2019 (via LIANA), CellTalkDB, EMBRACE (via LIANA), LIANA consensus, LRdb, NicheNet v1, NicheNet v2, OmniPath ligrecextra, Ramilowski 2015, connectomeDB2020, iTALK; secreted ligand; literature supported; predicted; stimulation; PMID 2207326
2. LTF (Lactotransferrin): listed by EMBRACE (via LIANA), LRdb, OmniPath ligrecextra, Ramilowski 2015, iTALK; putative
3. VWF (von Willebrand factor): listed by Cellinker (via LIANA), ConnectomeDB2025, NicheNet v1, NicheNet v2; PMID 12361948
4. F11 (Coagulation factor XI): listed by Cellinker (via LIANA), LIANA consensus, NicheNet v2
5. F12 (Coagulation factor XII): listed by Cellinker (via LIANA), LIANA consensus, NicheNet v2
6. F9 (Coagulation factor IX): listed by NicheNet v1; predicted
7. THBS1 (Thrombospondin-1): listed by Cellinker (via LIANA)

Receptor: GP9
Protein name: Platelet glycoprotein IX